Curated lipid reactions of one Mus musculus enzyme (SwissLipids):

1. hexadecanoyl-CoA + L-cysteinyl-[protein] => CoA + S-hexadecanoyl-L-cysteinyl-[protein] (RHEA:36684)

Together, these records describe Zdhhc3 (Palmitoyltransferase ZDHHC3, Q8R173), Mus musculus.